Sox Family of Transcription Factors: Versatile Regulators of Stem and Progenitor Cell Fate
The Sox Family of Transcription Factors: Versatile Regulators of Stem and Progenitor Cell Fate. Abby Sarkar, et al. Cell Stem Cell. ;12(1):15-30. PMC3608206, F4

(A) Sox2 activates self-renewal genes and represses differentiation genes in a cell type-specific manner by (i) interpreting tissue-specific signals and (ii) interacting with other cell type-specific cofactors. For example, in ESCs Sox2 occupies many targets containing Oct4-Sox2 consensus sequences and partners with downstream effectors of ESC-specific signaling pathways including Stat3 (LIF pathway). In NPCs, Sox2 occupies target genes that also contain binding sites for the brain-specific factors Brn2 and Chd7, thus activating different sets of genes. In addition, Sox2 activates its own transcription and regulates components of the signaling pathways that control self-renewal, thereby promoting maintenance of the undifferentiated state. (B) In addition to activating self-renewal genes and suppressing lineage-specific genes, Sox2 acts as a pioneer factor to prime stem cells for subsequent gene activation. Sox2 occupies silent NPC genes in ESCs, which carry bivalent domains poised for gene activation. Upon differentiation into NPCs, Sox2 and Sox3 cooperate to activate self-renewal genes while keeping neuronal differentiation genes in a silent but bivalent state. When NPCs undergo terminal differentiation, Sox2 and Sox3 disengage from neuronal-specific enhancers and are replaced by Sox11.

Candidate Homo sapiens genes, from OCR of the figure and alias matching: LIF, SHH, EGF, STAT3, SOX2, NANOG, CHD7, SOX3, SOX11
